Reaction class: C1b-C2b:*-*:C4a+C6a-C2b+C6a; C4a-C2b:O4a+*-*+N1a:C1b-C2b
KEGG reaction class RC02769 (atom-type changes at the reaction centre, the different atoms and the matched atoms)

## Substrate-product pairs
- 3-Oxopropanoate / Aminoacrylate

## Reactions
- Aminoacrylate + H2O <=> 3-Oxopropanoate + Ammonia (R09983)

## Pathways
- Pyrimidine metabolism (rn00240)
- Metabolic pathways (rn01100)

## Orthologs
- aminoacrylate hydrolase [EC:3.5.1.-] (K09023)
